Automatic matches of the figure's words to Homo sapiens gene names (unchecked): C2, PPP3R2, IL10, NOTCH1, WNT2, WNT3, IL12A, NOTCH2, TLR5, TLR10, WNT5A, TLR4, WNT4, WNT1, SLC44A4, WNT16, C3, PPP3CA, IL13, IRF1, PPP3CC, PPP3R1, WNT10B, NFATC4, WNT2B, WNT9A, IL12B, WNT11, TLR8, NFAT5, WNT6, TLR7, PPP3CB, TLR3, WNT8A, WNT8B, WNT7A, NOTCH3, NOTCH4, TLR6, WNT10A, NFATC3, WNT9B, NFATC1, TLR9, NFATC2, WNT7B, TLR2, WNT3A, TLR1, WNT5B

Caption: A schematic illustration of the alterations of dendritic cells (DCs) in sepsis. Induction of apoptosis, reactive oxygen species (ROS) generation, activation of Wnt signaling pathway, epigenetic regulation, and variation in toll-like receptor- (TLR-) dependent signaling are involved in the alterations of DCs in sepsis. NFAT: nuclear factor of activated T cells; IRF1: interferon regulatory factor 1; A-SMase: acid sphingomyelinase; DNA: deoxyribose nucleic acid; IL: interleukin.
Paper: Dendritic Cells in Sepsis: Pathological Alterations and Therapeutic Implications. Dong-Dong Wu, et al. J Immunol Res. 2017;2017:3591248. PMC5624156, Figure 1
Pathway figure: Schematic illustration of the alterations of dendritic cells (DCs) in sepsis
